Prolycopene isomerase, chloroplastic (CRTISO, UniProt Q9M9Y8)

Organism: Arabidopsis thaliana
EC: 5.2.1.13

Reactions catalysed:
Prolycopene => Lycopene

Function:
Carotene cis-trans-isomerase that converts 7,9,9'-tri-cis-neurosporene to 9'-cis-neurosporene and 7,9,9',7'-tetra-cis-lycopene (also known as prolycopene) into all-trans-lycopene. Isomerization requires redox-active components, suggesting that isomerization is achieved by a reversible redox reaction acting at specific double bonds. Isomerizes adjacent cis-double bonds at C7 and C9 pairwise into the trans-configuration, but is incapable of isomerizing single cis-double bonds at C9 and C9'. Carotenoid biosynthesis is partly required to form the prolamellar bodies of etioplasts.